Diltiazem
Oryctolagus cuniculus, Comparative Toxicogenomics Database, MeSH D004110

Effects on cell and tissue processes:
- Diltiazem inhibits the reaction [Netilmicin results in decreased glomerular filtration], in Kidney Glomerulus (PMID 8239586)
- Diltiazem results in decreased vasodilation, in Femoral Artery (PMID 1953605)
- Diltiazem results in increased vasodilation, in Cerebral Arteries, Cells, Cultured (PMID 23708219)
